# TTYH3
Organism: Homo sapiens

Complexes listed under this subunit:
1. TTYH3 x2 [PDB; PDB:9qnr, PDB:7p5c]